Tolazoline hydrochloride (JAN/USP)
KEGG drug D00997
Also called: Priscoline (TN)

[Properties]
Formula: C10H12N2. HCl
Exact mass: 196.0767
Mol weight: 196.67

[Efficacy]
Vasodilator (peripheral), alpha-Adrenergic receptor antagonist

[Targets]
ADRA1
ADRA2

[Pathways of the targets]
Neuroactive ligand-receptor interaction (hsa04080)
Adrenergic signaling in cardiomyocytes (hsa04261)
Vascular smooth muscle contraction (hsa04270)

[Class]
Cardiovascular agent
DG01466  Adrenergic receptor antagonist
DG01465  alpha-Adrenergic receptor antagonist

[Classification]
Anatomical Therapeutic Chemical (ATC) classification > C CARDIOVASCULAR SYSTEM > C04 PERIPHERAL VASODILATORS > C04A PERIPHERAL VASODILATORS > C04AB Imidazoline derivatives > C04AB02 Tolazoline
Anatomical Therapeutic Chemical (ATC) classification > M MUSCULO-SKELETAL SYSTEM > M02 TOPICAL PRODUCTS FOR JOINT AND MUSCULAR PAIN > M02A TOPICAL PRODUCTS FOR JOINT AND MUSCULAR PAIN > M02AX Other topical products for joint and muscular pain > M02AX02 Tolazoline
Drug groups > Cardiovascular agent > DG01466  Adrenergic receptor antagonist > DG01465  alpha-Adrenergic receptor antagonist > DG00281  Tolazoline
Target-based classification of drugs > G Protein-coupled receptors > Rhodopsin family > Adrenaline > ADRA1
Target-based classification of drugs > G Protein-coupled receptors > Rhodopsin family > Adrenaline > ADRA2

[Comment]
Imidazoline derivative
ATC code: C04AB02 M02AX02
Chemical structure group: DG00281

[Cross-references]
CAS: 59-97-2
PubChem: 7848060
LigandBox: D00997
NIKKAJI: J231.280H
